Curated chemical-gene interactions, Comparative Toxicogenomics Database
Organism: Mus musculus

Interactions in context:
- ABCB1A protein results in decreased susceptibility to the compound (PMID 20513441)
- the compound results in increased susceptibility to [ABCB1A protein results in increased transport of Xanthenes] (PMID 20513441)

Compound: Triclabendazole (MeSH D000077682)
